A KEGG ortholog group

## Pathways
  Protein digestion and absorption (map04974)
  Mineral absorption (map04978)

## Diseases
  Hartnup disorder (H00843)
  Iminoglycinuria (H00905)
  Hyperglycinuria (H01304)

## Functional classification
  KEGG Orthology (KO) > Brite Hierarchies > Protein families: signaling and cellular processes > Transporters
  KEGG Orthology (KO) > Brite Hierarchies > Protein families: signaling and cellular processes > Exosome
  Transporters > Solute carrier family (SLC) > SLC6: Sodium- and chloride-dependent neurotransmitter transporter
  Exosome > Exosomal proteins > Exosomal proteins of other body fluids (saliva and urine)

This ortholog is solute carrier family 6 (neurotransmitter transporter) member 19.
KEGG ortholog K05334
Symbol: SLC6A19

## Genes in model organisms
  Homo sapiens (human): SLC6A19
  Mus musculus (house mouse): Slc6a19
  Rattus norvegicus (rat): Slc6a19
  Danio rerio (zebrafish): slc6a19a.2, slc6a19b, slc6a19a.1

## Cross-references
  GO: 0005330
  TC: 2.A.22.6.3

## References
  Seow HF et al. Hartnup disorder is caused by mutations in the gene encoding the neutral amino acid transporter SLC6A19. Nat Genet 36:1003-7 (2004) doi:10.1038/ng1406
  Broer S. Amino acid transport across mammalian intestinal and renal epithelia. Physiol Rev 88:249-86 (2008) doi:10.1152/physrev.00018.2006
  Broer S. Apical transporters for neutral amino acids: physiology and pathophysiology. Physiology (Bethesda) 23:95-103 (2008) doi:10.1152/physiol.00045.2007
